# molybdopterin adenylyltransferase
KEGG ortholog K03638
Symbol: moaB
EC: 2.7.7.75

[Reactions catalysed]
  ATP + Molybdopterin <=> Diphosphate + Adenylated molybdopterin (R09726)

[Pathways]
  Folate biosynthesis (map00790)
  Metabolic pathways (map01100)
  Biosynthesis of cofactors (map01240)
  Sulfur relay system (map04122)

[Modules]
  Molybdenum cofactor biosynthesis, GTP => molybdenum cofactor (M00880)

[Functional classification]
  Enzymes > 2. Transferases > 2.7  Transferring phosphorus-containing groups > 2.7.7  Nucleotidyltransferases > 2.7.7.75  molybdopterin adenylyltransferase

[Genes in model organisms]
  Escherichia coli K-12 MG1655: moaB
  Bacillus subtilis subsp. subtilis 168: moaB
  Pseudomonas aeruginosa PAO1: moaB2, moaB1

[Cross-references]
  COG: COG0521
  GO: 0061598

[References]
  Bevers LE et al. Function of MoaB proteins in the biosynthesis of the molybdenum and tungsten cofactors. Biochemistry 47:949-56 (2008) doi:10.1021/bi7020487
